Type: protein
Organism: Homo sapiens

Targets:
1. [this protein] increases the expression of BEST1 by transcriptional regulation (indirect). PMID 20530484, PMID 18849347
2. [this protein] increases the expression of RBP3 by transcriptional regulation (indirect). PMID 10354480

Regulator: OTX2
Identifier: P32243
Protein name: Homeobox protein OTX2